Scn11a mouse PMID:17167076
GO-CAM causal activity model. Organism: Mus musculus.

Activities:
1. activity of Scn11a [mutant phenotype: PMID 17167076]
   part of: response to pain [PMID 17167076]

2. activity of Scn11a [mutant phenotype: PMID 17167076]
   part of: neuronal action potential [PMID 17167076]

3. activity of Scn11a [mutant phenotype: PMID 17167076]
   part of: inflammatory response [PMID 17167076]

Gene products: Scn11a